Compound: 3-Methylmuconolactone
KEGG compound C04558
Also called: 4-Carboxymethyl-3-methylbut-2-en-1,4-olide

## Properties
  Formula: C7H8O4
  Exact mass: 156.0423
  Mol weight: 156.14

## Reactions
  4-Methylmuconolactone <=> 3-Methylmuconolactone (R04510, EC 5.4.99.14)
  3-Methylmuconolactone <=> 4-Methyl-3-oxoadipate-enol-lactone (R09225, EC 5.3.3.-, 5.5.1.-)
  3-Methyl-cis,cis-hexadienedioate <=> 3-Methylmuconolactone (R09229, EC 5.5.1.1)

## Pathways
  Toluene degradation (map00623)
  Microbial metabolism in diverse environments (map01120)
  Degradation of aromatic compounds (map01220)

## Cross-references
  PubChem: 7162
  ChEBI: 16754
  NIKKAJI: J971.109K
